Curated chemical-gene interactions, Comparative Toxicogenomics Database
Organism: Mus musculus

Interactions in context:
- the compound inhibits the reaction [Methamphetamine results in decreased activity of TH protein] (PMID 9655613)

Compound: talipexole (MeSH C024763)
